MIR10B: innate immunity interactions
Curated in InnateDB. Organism: Homo sapiens.

MICB interacts with MIR10B (transcriptional regulation; MIR10B rna, MICB rna). enzymatic study, epithelial cell, colonic cancer cell line, PMID 22915757